REG3A: pathway-derived functional interactions
Reactome functional interaction network. Organism: Homo sapiens.

REG3A is acted on by [catalysis] PRSS2, PRSS3.